Pip5k1c (phosphatidylinositol-4-phosphate 5-kinase, type 1 gamma)
Mus musculus, PhosphoSitePlus regulatory sites

Protein type: Carbohydrate Metabolism - inositol phosphate; EC 2.7.1.68; Kinase, lipid; Motility/polarity/chemotaxis
UniProt: O70161

Modified sites with a known effect (3):
- Y634 phosphorylation: DAPSTDIyFPTDERS | function: molecular association, regulation; intracellular localization | process: cell growth, induced; cell motility, induced; cell adhesion, induced; cytoskeletal reorganization | protein binding: PLCG1 (disrupted) | note: focal adhesion assembly, cell migration, and matrix degradation | PMID 17635937; 28388589
- Y644 phosphorylation: TDERSWVySPLHYSA | function: molecular association, regulation; intracellular localization; enzymatic activity, induced | process: cytoskeletal reorganization | protein binding: talin 1 (induced) | PMID 14691141; 15623515
- S645 phosphorylation: DERSWVYsPLHYSAR | function: molecular association, regulation | process: endocytosis, inhibited | protein binding: AP-2 alpha (disrupted) | PMID 22243752
